Fmo2 (MGI:MGI:1916776)
GO-CAM causal activity model. Organism: Mus musculus.

Annotated activities:
- Fmo2 acts causally upstream of or within oxygen metabolic process [direct assay: PMID 11835629]
- Fmo2 has monooxygenase activity [direct assay: PMID 11835629]